Graphic representation of signaling pathways that promote gastric cancer
The Biological Role of Sponge Circular RNAs in Gastric Cancer: Main Players or Coadjuvants?. Adenilson Leão Pereira, et al. Cancers (Basel). 2020 Jul;12(7):1982. PMC7409348, F5

Graphic representation of signaling pathways that promote gastric cancer. (A) circRNA-miRNA interactions that affect the PI3K/Akt signaling pathway in gastric cancer. (B) circHIPK3/miR-107/Lin28-mediated chemoresistance of gastric cancer cells.

Candidate Homo sapiens genes, from OCR of the figure and alias matching: PDK1, PTEN, BDNF
